Biosynthetic Pathway for the Notoamides, Stephacidin A, and Versicolamide B
Bioconversion of 6-epi-Notoamide T Produces Metabolites of Unprecedented Structures in a Marine-derived Aspergillus sp. Hikaru Kato, et al. Tetrahedron Lett. ;56(1):247-251. PMC4353397, Scheme 1
